Organism: Synechococcus sp. (strain JA-2-3B'a(2-13)) (Cyanobacteria bacterium Yellowstone B-Prime)

Sub-pathway: N-acetyl-alpha-D-glucosamine 1-phosphate from alpha-D-glucosamine 6-phosphate (route II)
Step 2 of 2: Bifunctional protein GlmU, gene glmU (CYB_2635), UniProt Q2JII9, EC 2.7.7.23, 2.3.1.157
  alpha-D-glucosamine 1-phosphate + acetyl-CoA = N-acetyl-alpha-D-glucosamine 1-phosphate + CoA + H(+) [RHEA:13725]
  N-acetyl-alpha-D-glucosamine 1-phosphate + UTP + H(+) = UDP-N-acetyl-alpha-D-glucosamine + diphosphate [RHEA:13509]
  Cofactors: Mg(2+)
  Location: Cytoplasm
  Function: Catalyzes the last two sequential reactions in the de novo biosynthetic pathway for UDP-N-acetylglucosamine (UDP-GlcNAc). The C-terminal domain catalyzes the transfer of acetyl group from acetyl coenzyme A to glucosamine-1-phosphate (GlcN-1-P) to produce N-acetylglucosamine-1-phosphate (GlcNAc-1-P), which is converted into UDP-GlcNAc by the transfer of uridine 5-monophosphate (from uridine 5-triphosphate), a reaction catalyzed by the N-terminal domain.
  Evidence for the pathway: by sequence model

Sub-pathway: UDP-N-acetyl-alpha-D-glucosamine from N-acetyl-alpha-D-glucosamine 1-phosphate
Step 1 of 1: Bifunctional protein GlmU, gene glmU (CYB_2635), UniProt Q2JII9, EC 2.7.7.23, 2.3.1.157
  alpha-D-glucosamine 1-phosphate + acetyl-CoA = N-acetyl-alpha-D-glucosamine 1-phosphate + CoA + H(+) [RHEA:13725]
  N-acetyl-alpha-D-glucosamine 1-phosphate + UTP + H(+) = UDP-N-acetyl-alpha-D-glucosamine + diphosphate [RHEA:13509]
  Cofactors: Mg(2+)
  Location: Cytoplasm
  Function: Catalyzes the last two sequential reactions in the de novo biosynthetic pathway for UDP-N-acetylglucosamine (UDP-GlcNAc). The C-terminal domain catalyzes the transfer of acetyl group from acetyl coenzyme A to glucosamine-1-phosphate (GlcN-1-P) to produce N-acetylglucosamine-1-phosphate (GlcNAc-1-P), which is converted into UDP-GlcNAc by the transfer of uridine 5-monophosphate (from uridine 5-triphosphate), a reaction catalyzed by the N-terminal domain.
  Evidence for the pathway: by sequence model

Pathway: UDP-N-acetyl-alpha-D-glucosamine biosynthesis (nucleotide-sugar biosynthesis) in Synechococcus sp. (strain JA-2-3B'a(2-13)) (Cyanobacteria bacterium Yellowstone B-Prime).
